Organism: Homo sapiens
Source: DisGeNet, disease

Members (5):
1. CDKN1C, CELSR2, CSRP1, DDX1, PTEN

Category: Atypical Endometrial Hyperplasia